# hsa-miR-6071

Organism: Homo sapiens
Source: miRTarBase
Content: experimentally tested microRNA to target interactions; genes are those of the organism named

Weak evidence from HITS-CLIP, PMID 19536157 (12):
- ASTN2 (astrotactin 2)
- COQ7 (coenzyme Q7, hydroxylase)
- DNAJC28 (DnaJ heat shock protein family (Hsp40) member C28)
- GALP (galanin like peptide)
- GPAT4 (glycerol-3-phosphate acyltransferase 4)
- GRIK3 (glutamate ionotropic receptor kainate type subunit 3)
- HIPK3 (homeodomain interacting protein kinase 3)
- IFT74 (intraflagellar transport 74)
- NEUROD1 (neuronal differentiation 1)
- SAMD4A (sterile alpha motif domain containing 4A)
- SH2D5 (SH2 domain containing 5)
- YPEL1 (yippee like 1)

Weak evidence from HITS-CLIP, PMID 23313552 (4):
LMBR1L, PHLDA2, TECPR2, TPM1

Weak evidence from HITS-CLIP, PMID 23824327 (18):
ARL5B BPNT1 CYB5R3 ELAVL3 FER HNRNPC HRK KLK2 MSH5 MYO1F NCBP3 RFX3 TESPA1 TNS3 TRPM7 ZBTB38 ZWILCH ZZZ3

Weak evidence from HITS-CLIP, PMID 24906430 (1):
ZNF790

Weak evidence from HITS-CLIP, PMID 28735896 (1):
ARHGAP31

Weak evidence from PAR-CLIP, PMID 20371350 (4):
- EIF4EBP1 (eukaryotic translation initiation factor 4E binding protein 1)
- FAM204A (family with sequence similarity 204 member A)
- AGO4 (argonaute RISC component 4)
- DCAF8 (DDB1 and CUL4 associated factor 8)

Weak evidence from PAR-CLIP, PMID 21572407 (1):
- TMEM245 (transmembrane protein 245)

Weak evidence from PAR-CLIP, PMID 22012620 (6):
- EXO5 (exonuclease 5)
- MYCN (MYCN proto-oncogene, bHLH transcription factor)
- PDIK1L (PDLIM1 interacting kinase 1 like)
- SELENOS (selenoprotein S)
- SV2B (synaptic vesicle glycoprotein 2B)
- VANGL1 (VANGL planar cell polarity protein 1)

Weak evidence from PAR-CLIP, PMID 22100165 (2):
GPHRA, GPHRB

Weak evidence from PAR-CLIP, PMID 23446348 (5):
- ARHGAP42 (Rho GTPase activating protein 42)
- CBX6 (chromobox 6)
- ARID2 (AT-rich interaction domain 2)
- KHSRP (KH-type splicing regulatory protein)
- FRS2 (fibroblast growth factor receptor substrate 2)

Weak evidence from PAR-CLIP, PMID 23592263 (2):
CCDC86 ARAP2

Weak evidence from PAR-CLIP, PMID 26701625 (5):
CCDC127 CXCL5 POTEG POTEM SCD

Weak evidence from PAR-CLIP, PMID 27292025 (4):
- RTCB (RNA 2',3'-cyclic phosphate and 5'-OH ligase)
- GPRIN2 (G protein regulated inducer of neurite outgrowth 2)
- RPL41 (ribosomal protein L41)
- RPL13A (ribosomal protein L13a)
